Organism: Influenza A virus (A/Leningrad/134/17/1957(H2N2))
EC: 3.2.1.18
Specific function: Catalyzes the removal of terminal sialic acid residues from viral and cellular glycoconjugates. Cleaves off the terminal sialic acids on the glycosylated HA during virus budding to facilitate virus release. Additionally helps virus spread through the circulation by further removing sialic acids from the cell surface. These cleavages prevent self-aggregation and ensure the efficient spread of the progeny virus from cell to cell. Otherwise, infection would be limited to one round of replication. Described as a receptor-destroying enzyme because it cleaves a terminal sialic acid from the cellular receptors. May facilitate viral invasion of the upper airways by cleaving the sialic acid moieties on the mucin of the airway epithelial cells. Likely to plays a role in the budding process through its association with lipid rafts during intracellular transport. May additionally display a raft-association independent effect on budding. Plays a role in the determination of host range restriction on replication and virulence. Sialidase activity in late endosome/lysosome traffic seems to enhance virus replication.
Domains: Neur (PF00064)

Gene Ontology:
Biological process: carbohydrate metabolic process; viral budding from plasma membrane
Cellular component: host cell plasma membrane; integral to membrane; virion membrane
Molecular function: exo-alpha-(2->8)-sialidase activity; exo-alpha-(2->6)-sialidase activity; exo-alpha-(2->3)-sialidase activity; metal ion binding

References:
PMID 16192481, PMID 15567494, PMID 15744059, PMID 7483295

Protein: Neuraminidase (gene NA, UniProt Q67214, HMDBP14242)